NADP-specific glutamate dehydrogenase 2 (NADP-dependent glutamate dehydrogenase 2, GDH3, UniProt P39708)

Organism: Saccharomyces cerevisiae S288C
EC: 1.4.1.4

Reactions catalysed:
Ammonia + NADPH + Hydrogen Ion + Oxoglutaric acid => Water + NADP + L-Glutamic acid